Organism: Staphylococcus aureus (strain USA300)

Sub-pathway: L-histidine from 5-phospho-alpha-D-ribose 1-diphosphate
Step 1 of 9: ATP phosphoribosyltransferase, gene hisG (SAUSA300_2612), UniProt Q2FDI2, EC 2.4.2.17
  1-(5-phospho-beta-D-ribosyl)-ATP + diphosphate = 5-phospho-alpha-D-ribose 1-diphosphate + ATP [RHEA:18473]
  Location: Cytoplasm
  Function: Catalyzes the condensation of ATP and 5-phosphoribose 1-diphosphate to form N'-(5'-phosphoribosyl)-ATP (PR-ATP). Has a crucial role in the pathway because the rate of histidine biosynthesis seems to be controlled primarily by regulation of HisG enzymatic activity.
  Evidence for the pathway: by sequence model
Step 1 of 9: ATP phosphoribosyltransferase regulatory subunit, gene hisZ (SAUSA300_2613), UniProt Q2FDI1
  Location: Cytoplasm
  Function: Required for the first step of histidine biosynthesis. May allow the feedback regulation of ATP phosphoribosyltransferase activity by histidine.
  Evidence for the pathway: by sequence model
Step 4 of 9: 1-(5-phosphoribosyl)-5-[(5-phosphoribosylamino)methylideneamino] imidazole-4-carboxamide isomerase, gene hisA (SAUSA300_2607), UniProt Q2FDI7, EC 5.3.1.16
  1-(5-phospho-beta-D-ribosyl)-5-[(5-phospho-beta-D-ribosylamino)methylideneamino]imidazole-4-carboxamide = 5-[(5-phospho-1-deoxy-D-ribulos-1-ylimino)methylamino]-1-(5-phospho-beta-D-ribosyl)imidazole-4-carboxamide [RHEA:15469]
  Location: Cytoplasm
  Evidence for the pathway: by sequence model
Step 5 of 9: Imidazole glycerol phosphate synthase subunit HisF, gene hisF (SAUSA300_2606), UniProt Q2FDI8, EC 4.3.2.10
  5-[(5-phospho-1-deoxy-D-ribulos-1-ylimino)methylamino]-1-(5-phospho-beta-D-ribosyl)imidazole-4-carboxamide + L-glutamine = D-erythro-1-(imidazol-4-yl)glycerol 3-phosphate + 5-amino-1-(5-phospho-beta-D-ribosyl)imidazole-4-carboxamide + L-glutamate + H(+) [RHEA:24793]
  Location: Cytoplasm
  Evidence for the pathway: by sequence model
Step 6 of 9: Imidazoleglycerol-phosphate dehydratase, gene hisB (SAUSA300_2609), UniProt Q2FDI5, EC 4.2.1.19
  D-erythro-1-(imidazol-4-yl)glycerol 3-phosphate = 3-(imidazol-4-yl)-2-oxopropyl phosphate + H2O [RHEA:11040]
  Location: Cytoplasm
  Evidence for the pathway: by sequence model
Step 7 of 9: Histidinol-phosphate aminotransferase, gene hisC (SAUSA300_0708), UniProt Q2FIR7, EC 2.6.1.9
  L-histidinol phosphate + 2-oxoglutarate = 3-(imidazol-4-yl)-2-oxopropyl phosphate + L-glutamate [RHEA:23744]
  Cofactors: pyridoxal 5'-phosphate
  Evidence for the pathway: by sequence model

Pathway: L-histidine biosynthesis (amino-acid biosynthesis) in Staphylococcus aureus (strain USA300).
